Pathway: fatty acid beta-oxidation
Organism: Danio rerio (Zebrafish) (Brachydanio rerio)

Class: Lipid metabolism

Member: Acetyl-CoA acetyltransferase, mitochondrial, gene acat1, UniProt Q6AZA0, EC 2.3.1.9
  2 acetyl-CoA <=> acetoacetyl-CoA + CoA [RHEA:21036]
  propanoyl-CoA + acetyl-CoA <=> 2-methyl-3-oxobutanoyl-CoA + CoA [RHEA:30719]
  Location: Mitochondrion
  Evidence for the pathway: by similarity
Member: Carnitine O-palmitoyltransferase 2, mitochondrial, gene cpt2, UniProt Q5U3U3, EC 2.3.1.21
  O-hexadecanoyl-(R)-carnitine + CoA => (R)-carnitine + hexadecanoyl-CoA [RHEA:12661]
  octanoyl-CoA + (R)-carnitine = O-octanoyl-(R)-carnitine + CoA [RHEA:17177]
  decanoyl-CoA + (R)-carnitine = O-decanoyl-(R)-carnitine + CoA [RHEA:44828]
  dodecanoyl-CoA + (R)-carnitine = O-dodecanoyl-R-carnitine + CoA [RHEA:40279]
  tetradecanoyl-CoA + (R)-carnitine = O-tetradecanoyl-(R)-carnitine + CoA [RHEA:44832]
  (R)-carnitine + octadecanoyl-CoA = O-octadecanoyl-(R)-carnitine + CoA [RHEA:44840]
  eicosanoyl-CoA + (R)-carnitine = O-eicosanoyl-(R)-carnitine + CoA [RHEA:44844]
  (9Z)-tetradecenoyl-CoA + (R)-carnitine = O-(9Z)-tetradecenoyl-(R)-carnitine + CoA [RHEA:44848]
  (5Z)-tetradecenoyl-CoA + (R)-carnitine = O-(5Z)-tetradecenoyl-(R)-carnitine + CoA [RHEA:44852]
  (R)-carnitine + (9Z)-octadecenoyl-CoA = O-(9Z)-octadecenoyl-(R)-carnitine + CoA [RHEA:44856]
  4,8-dimethylnonanoyl-CoA + (R)-carnitine = O-4,8-dimethylnonanoyl-(R)-carnitine + CoA [RHEA:44860]
  Location: Mitochondrion inner membrane; Peripheral membrane protein; Matrix side
  Evidence for the pathway: by similarity
Member: Peroxisomal bifunctional enzyme, gene ehhadh, UniProt Q6NYL3, EC 4.2.1.17, 5.3.3.8, 1.1.1.35
  a (3S)-3-hydroxyacyl-CoA => a (2E)-enoyl-CoA + H2O [RHEA:16105]
  a 4-saturated-(3S)-3-hydroxyacyl-CoA => a (3E)-enoyl-CoA + H2O [RHEA:20724]
  a (3Z)-enoyl-CoA => a 4-saturated (2E)-enoyl-CoA [RHEA:45900]
  a (3E)-enoyl-CoA => a 4-saturated (2E)-enoyl-CoA [RHEA:45228]
  a (3S)-3-hydroxyacyl-CoA + NAD(+) => a 3-oxoacyl-CoA + NADH + H(+) [RHEA:22432]
  (2E)-2-methylbut-2-enoyl-CoA + H2O => (2S,3S)-3-hydroxy-2-methylbutanoyl-CoA [RHEA:31119]
  (3S)-hydroxyhexadecanoyl-CoA + NAD(+) => 3-oxohexadecanoyl-CoA + NADH + H(+) [RHEA:31159]
  (2E)-hexadecenoyl-CoA + H2O => (3S)-hydroxyhexadecanoyl-CoA [RHEA:31163]
  (2E)-hexadecenedioyl-CoA + H2O => (3S)-hydroxyhexadecanedioyl-CoA [RHEA:40259]
  (3S)-hydroxyhexadecanedioyl-CoA + NAD(+) => 3-oxohexadecanedioyl-CoA + NADH + H(+) [RHEA:40267]
  (2E,5Z)-tetradecadienoyl-CoA => (3E,5Z)-tetradecadienoyl-CoA [RHEA:47464]
  (2E,5Z)-octadienoyl-CoA => (3E,5Z)-octadienoyl-CoA [RHEA:49932]
  (3S)-hydroxydecanoyl-CoA + NAD(+) => 3-oxodecanoyl-CoA + NADH + H(+) [RHEA:31187]
  (3E)-decenoyl-CoA => (2E)-decenoyl-CoA [RHEA:45752]
  (3Z)-hexenoyl-CoA => (2E)-hexenoyl-CoA [RHEA:45748]
  (3E)-hexenoyl-CoA => (2E)-hexenoyl-CoA [RHEA:45736]
  (2E)-decenoyl-CoA + H2O => (3S)-hydroxydecanoyl-CoA [RHEA:31191]
  (2E)-hexenoyl-CoA + H2O => (3S)-hydroxyhexanoyl-CoA [RHEA:30547]
  Location: Peroxisome
  Evidence for the pathway: by similarity
